Protein: Ppargc1b (peroxisome proliferative activated receptor, gamma, coactivator 1 beta)
Species: Mus musculus
Database: PhosphoSitePlus regulatory sites
Protein type: Nuclear receptor co-regulator; Transcription, coactivator/corepressor
UniProt: Q8VHJ7

Modified sites with a known effect (10):
- K202 acetylation: VDGTQDKkTPTLRAQ | function: intracellular localization | process: transcription, inhibited | PMID 19491097
- K218 acetylation: RPCTELHkHLTSVLP | function: intracellular localization | process: transcription, inhibited | PMID 19491097
- K230 acetylation: VLPCPRVkACSPTPH | function: intracellular localization | process: transcription, inhibited | PMID 19491097
- K455 acetylation: EEEEWGRkRPGRGLP | function: intracellular localization | process: transcription, inhibited | PMID 19491097
- K469 acetylation: PWTKLGRkMDSSVCP | function: intracellular localization | process: transcription, inhibited | PMID 19491097
- K645 acetylation: ATPGASHkLPKRHPE | function: intracellular localization | process: transcription, inhibited | PMID 19491097
- K674 acetylation: PVSQAGQkRPFSCSF | function: intracellular localization | process: transcription, inhibited | PMID 19491097
- K726 acetylation: APLPTETkAPRREAN | function: intracellular localization | process: transcription, inhibited | PMID 19491097
- K933 acetylation: TRSKRGQkHGFITFR | domain RRM_1 | function: intracellular localization | process: transcription, inhibited | PMID 19491097
- K994 acetylation: ESLPSSGkSKYEAMD | function: intracellular localization | process: transcription, inhibited | PMID 19491097
